A compound

Properties:
  Formula: C75H62O30
  Exact mass: 1442.3326
  Mol weight: 1443.27

This compound is Arecatannin A3.
KEGG compound C17895

Cross-references:
  PubChem: 163311888
